RNA polymerase III:TFIIIB:TFIIIC:TFIIIA:Type 1 Ope (RNA polymerase III:TFIIIB:TFIIIC:TFIIIA:Type 1 Open Promoter Complex [nucleoplasm])
Signalling relations curated in SPIKE. Organism: Homo sapiens.
Generated from Reactome RNA_polymerase_III_TFIIIB_TFIIIC_TFIIIA_Type_1_Open_Promoter_Complex__nucleoplasm_1. Matched to Reactome TFIIIB:TFIIIC:Type 2 Promoter Complex [nucleoplasm]. Matched to Reactome RNA Polymerase III:TFIIIB:TFIIIC:Type 2 Open Promoter Complex [nucleoplasm]

- Complex with members: TFIIIC, RNA Polymerase III Holoenzyme, TFIIIB-Type 1 and 2 Promoter Selective Complex, GTF3A